Reaction: Pheophorbide a + H(+) + O2 + NADPH = NADP(+) + Red chlorophyll catabolite
Mass and charge balanced.
Compounds:
- Pheophorbide a (MNXM1364549; seedM:cpd18004), C35H35N4O5, charge -1, SMILES CC=C1C(C)=C2/C=C3\N=C(C4=C(C(=O)OC)C(=O)C5=C4NC(=C5C)/C=C4\N=C(/C=C/1N2)C(C)=C4CC)[C@@H](CCC(=O)[O-])[C@@H]3C
- H(+) (MNXM1; mnx:PROTON), H, charge 1, SMILES [H+]
- O2 (MNXM735438; chebi:15379), O2, charge 0, SMILES O=O
- NADPH (MNXM738702; chebi:57783), C21H26N7O17P3, charge -4, SMILES NC(=O)C1=CN([C@@H]2O[C@H](COP(=O)([O-])OP(=O)([O-])OC[C@H]3O[C@@H](N4C=NC5=C4N=CN=C5N)[C@H](OP(=O)([O-])[O-])[C@@H]3O)[C@@H](O)[C@H]2O)C=CC1
- NADP(+) (MNXM5; chebi:58349), C21H25N7O17P3, charge -3, SMILES NC(=O)C1=CC=C[N+]([C@@H]2O[C@H](COP(=O)([O-])OP(=O)([O-])OC[C@H]3O[C@@H](N4C=NC5=C4N=CN=C5N)[C@H](OP(=O)([O-])[O-])[C@@H]3O)[C@@H](O)[C@H]2O)=C1
- Red chlorophyll catabolite (MNXM736918; seedM:cpd18005), C35H37N4O7, charge -1, SMILES C=CC1=C(C)C(/C=C2\[NH+]=C(C3=C4[N-]/C(=C\C5=C(CC)C(C)=C(C=O)N5)C(C)=C4C(O)=C3C(=O)OC)[C@@H](CCC(=O)[O-])[C@@H]2C)NC1=O

The same reaction in each source database:
- ModelSEED: NADPH + O2 + 2 H+ + Pheophorbide a = NADP + Red chlorophyll catabolite

Names: pheophorbide-a,NADPH:oxygen oxidoreductase (biladiene-forming); PAO; PaO; R08921; pheide a monooxygenase; pheide a oxygenase; pheophorbide a oxygenase; RXN-7740.d
EC numbers: 1.14.12.20 (Transferred entry: 1.14.15.17)
Source identifiers: ModelSEED rxn14170, ModelSEED rxn24416
MetaNetX MNXR126213
